MNXR193259: branched-chain beta-ketoacyl-[acyl-carrier-protein] synthase

Reaction: a 5-methyl-3-oxohexanoyl-[acp] (MNXM1133908) + CO2 (MNXM13) + CoA (MNXM727276) = 3-methylbutanoyl-CoA (MNXM1363975) + H(+) (MNXM1) + a malonyl-[acp] (MNXM731939)
Mass and charge balanced.
Compounds:
- a 5-methyl-3-oxohexanoyl-[acp] (MNXM1133908; metacycM:5-Methyl-3-Oxohexanoyl-ACP), C21H35N3O10PS*2, charge -1, SMILES [*]N[C@@H](COP(=O)([O-])OCC(C)(C)[C@@H](O)C(=O)NCCC(=O)NCCSC(=O)CC(=O)CC(C)C)C([*])=O
- CO2 (MNXM13; chebi:16526), CO2, charge 0, SMILES O=C=O
- CoA (MNXM727276; chebi:57287), C21H32N7O16P3S, charge -4, SMILES CC(C)(COP(=O)([O-])OP(=O)([O-])OC[C@H]1O[C@@H](N2C=NC3=C2N=CN=C3N)[C@H](O)[C@@H]1OP(=O)([O-])[O-])[C@@H](O)C(=O)NCCC(=O)NCCS
- 3-methylbutanoyl-CoA (MNXM1363975; chebi:57345), C26H40N7O17P3S, charge -4, SMILES CC(C)CC(=O)SCCNC(=O)CCNC(=O)[C@H](O)C(C)(C)COP(=O)([O-])OP(=O)([O-])OC[C@H]1O[C@@H](N2C=NC3=C2N=CN=C3N)[C@H](O)[C@@H]1OP(=O)([O-])[O-]
- H(+) (MNXM1; mnx:PROTON), H, charge 1, SMILES [H+]
- a malonyl-[acp] (MNXM731939; metacycM:MALONYL-ACP), C17H26N3O11PS*2, charge -2, SMILES [*]N[C@@H](COP(=O)([O-])OCC(C)(C)[C@@H](O)C(=O)NCCC(=O)NCCSC(=O)CC(=O)[O-])C([*])=O
EC numbers: 2.3.1.300 (branched-chain beta-ketoacyl-[acyl-carrier-protein] synthase)

The same reaction in each source database:
- MetaCyc RXN-21610: 3-methylbutanoyl-CoA + a malonyl-[acp] + H+ => a 5-methyl-3-oxohexanoyl-[acp] + coenzyme A + CO2
